SynGO synapse annotation of Slitrk5
Organism: Mus musculus
Type: Gene Ontology causal activity model
Rationale: Figure 1: TrkB receptors interact and co-localize with Slitrk5 in HEK293T cells. Super resolution imaging of DIV6 striatal neurons, treated with or without BDNF, showed surface-TrkB-receptors colocalized with Slitrk5 in a BDNF-dependent manner. Figure 2: PTPδ and TrkB compete for binding to Slitrk5. Figure 5: Slitrk5 facilitates TrkB receptor recruitment into Rab11-positive compartments. Figure 6: Slitrk5 interacts with Rab11-FIP3 to facilitate TrkB receptor trafficking to Rab11-positive recycling endosomes Authors conclude; "Here, we have shown that Slitrk5, a postsynaptic plasma membrane protein containing extracellular LRR domains, interacts under basal conditions with the presynaptic adhesion molecule PTPδ in trans, but in the presence of BDNF, shifts to a cis-interaction with TrkB receptor that mediates its postendocytic recycling, leading to functional resensitization of neurotrophic signaling." "Here, we report that Slitrk5 modulates BDNF-dependent biological responses through direct interaction with TrkB receptors. Under basal conditions, Slitrk5 interacts primarily with a trans-synaptic binding partner, PTPδ; however, upon BDNF stimulation, Slitrk5 shifts to cis-interactions with TrkB. In the absence of Slitrk5, TrkB has a reduced rate of ligand-dependent recycling and altered responsiveness to BDNF treatment". Experimental description: M&M: "Generation of the Slitrk5 -/- mice and genotyping method were described previously (Shmelkov et al., 2010)." antibody: "Rabbit polyclonal anti-Slitrk5 antibody was generated against synthetic peptides (EPREDLLSPVQDADRFYR). Affinity purified anti-Slitrk5 antibody was tested for Western blot and immunoprecipitation. Anti-Slitrk5 antibody recognized ectopically expressed FLAG-tagged Slitrk5 in HEK293T cell lysates (Figure S1A) and specifically detected protein of M.W. ~130 kDa in brain lysates of WT mouse with Western blot analysis but not in those of Slitrk5 -/- mouse (Figure S1B). Anti-Slitrk5 antibody was able to precipitated ectopically expressed FLAG-tagged Slitrk5 (Figure S1C)"
Gene products: Slitrk5

Annotated activities:
1. activity of Slitrk5 [PMID 26004511]
   part of: regulation of trans-synaptic signaling by BDNF, modulating synaptic transmission [PMID 26004511]